Agap2 (MGI:MGI:3580016)
GO-CAM causal activity model. Organism: Mus musculus.

Annotated activities:
- Agap2 has ATP binding [sequence orthology: GO_REF:0000008]
- Agap2 has GTP binding [sequence orthology: GO_REF:0000008]
- Agap2 has GTPase activator activity [sequence orthology: GO_REF:0000008]
- Agap2 has GTPase activity [sequence orthology: GO_REF:0000008]
- Agap2 acts causally upstream of or within actin cytoskeleton organization [sequence orthology: GO_REF:0000008]
- Agap2 acts causally upstream of or within positive regulation of mammary gland epithelial cell proliferation [mutant phenotype: PMID 20075866]
- Agap2 acts causally upstream of or within positive regulation of protein kinase activity [sequence orthology: GO_REF:0000008]
- Agap2 acts causally upstream of or within negative regulation of neuron apoptotic process [sequence orthology: GO_REF:0000008]
- Agap2 acts causally upstream of or within negative regulation of apoptotic process [mutant phenotype: PMID 16841086, PMID 20075866]
- Agap2 acts causally upstream of or within negative regulation of protein catabolic process [sequence orthology: GO_REF:0000008]
- Agap2 acts causally upstream of or within positive regulation of transcription by RNA polymerase II (input Ccnd1) [mutant phenotype: PMID 20075866]
- Agap2 acts causally upstream of or within endosomal transport [sequence orthology: GO_REF:0000008]
- Agap2 acts causally upstream of or within positive regulation of receptor signaling pathway via JAK-STAT [mutant phenotype: PMID 20075866]
- Agap2 acts causally upstream of or within mammary gland alveolus development (results in development of mammary gland alveolus) [mutant phenotype: PMID 20075866]
- Agap2 has phosphatidylinositol 3-kinase regulator activity [sequence orthology: GO_REF:0000008]
- Agap2 has protein binding; input Stat5a [physical interaction: PMID 20075866]
- Agap2 has protein binding; input Prlr [physical interaction: PMID 20075866]
- Agap2 has protein kinase activator activity [sequence orthology: GO_REF:0000008]
- Agap2 has protein kinase binding [sequence orthology: GO_REF:0000008]
Other statements:
- Agap2 (located in cytoplasm) [sequence orthology: GO_REF:0000008]
- Agap2 (located in endosome) [sequence orthology: GO_REF:0000008]
- Agap2 (located in nucleus) [sequence orthology: GO_REF:0000008]